EC 3.4.23.5: cathepsin D (BRENDA) (part 7 of 7)
Reaction: Specificity similar to, but narrower than, that of pepsin A. Does not cleave the Gln4-His bond in B chain of insulin

Pereira, H.; Oliveira, C.S.; Castro, L.; Preto, A.; Chaves, S.R.; Corte-Real, M. Yeast as a tool to explore cathepsin D function (2015), Microb. Cell, 2, 225-234 .
Organisms: Homo sapiens, Saccharomyces cerevisiae
Inhibitors (-): pepstatin A [Homo sapiens, Saccharomyces cerevisiae]
Function: malfunction (absence of the enzyme results in increased resistance to acetic acid) [Saccharomyces cerevisiae]; physiological function (the enzyme plays a dual function in acetic acid-induced cell death depending on the genetic background) [Saccharomyces cerevisiae]; physiological function (the major function of the enzyme is its involvement in general protein degradation and turnover within the lysosomal compartment. The enzyme plays a role in limited proteolysis of proteins regulating cell growth and/or tissue homeostasis, postnatal tissue homeostasis, neuronal ceroid lipofuscinosis, wound healing, epidermal differentiation and pathological conditions such as psoriasis, proliferation and regeneration in keratinocytes, processing of proteins involved in Alzheimer disease pathogenesis, post-partum cardiomyopathy resulting in heart failure, autism pathogenesis, innate immune responses and Parkinson disease, transport of phospholipids and cholesterol, and atherosclerotic lesions associated with proenzyme release from monocyte-derived macrophages) [Homo sapiens]
Localisation: lysosome [Homo sapiens, Saccharomyces cerevisiae]
Subunits: x * 34000 + x * 14000, active enzyme, SDS-PAGE [Homo sapiens]
Application: medicine (the enzyme is an independent prognostic marker in breast cancer associated with metastatic risk and in colorectal cancer) [Homo sapiens]
Names used: CatD [Homo sapiens]; Pep4p [Saccharomyces cerevisiae]; preproCatD (inactive zymogen) [Homo sapiens]; proCat (proenzyme) [Homo sapiens]; Proteinase A [Saccharomyces cerevisiae]

Francisco, C.C.; Luis, C.J.; Marina, E.J.; Javier, C.F.; Alexis, L.A.; Del Carmen, S.H.; Alfredo, R.I. Effect of temperature and pH on the secondary structure and denaturation process of jumbo squid hepatopancreas cathepsin D (2019), Protein Pept. Lett., 26, 532-541 .
Organisms: Dosidicus gigas
Source tissue: hepatopancreas
Thermal stability: 80 °C (the enzyme retains up to 4% alpha helix at 80°C)
Purification: partial purification by ultrafiltration and pepstatin agarose resin chromatography

Cocchiaro, P.; Fox, C.; Tregidgo, N.W.; Howarth, R.; Wood, K.M.; Situmorang, G.R.; Pavone, L.M.; Sheerin, N.S.; Moles, A. Lysosomal protease cathepsin D; a new driver of apoptosis during acute kidney injury (2016), Sci. Rep., 6, 27112 .
Organisms: Mus musculus
Inhibitors (-): pepstatin A
Function: malfunction (enzyme inhibition leads to an improvement in kidney function, a reduction in apoptosis and a decrease in tubular cell damage in kidneys with nephrotoxic or ischemia reperfusion-induced acute kidney injury); physiological function (the enzyme plays a role in apoptosis during acute kidney injury)
Expression: up-regulated (enzyme expression is upregulated in damaged tubular cells in nephrotoxic and ischemia reperfusion induced acute kidney injury. Enzyme expression is increased during acute tubular necrosis in transplanted kidneys)
Localisation: lysosome
Names used: CTSD; pro-CtsD (proenzyme)

Houben, T.; Oligschlaeger, Y.; Hendrikx, T.; Bitorina, A.V.; Walenbergh, S.M.A.; van Gorp, P.J.; Gijbels, M.J.J.; Friedrichs, S.; Plat, J.; Schaap, F.G.; Luetjohann, D.; Hofker, M.H.; Shiri-Sverdlov, R. Cathepsin D regulates lipid metabolism in murine steatohepatitis (2017), Sci. Rep., 7, 3494 .
Organisms: Mus musculus
Inhibitors (-): pepstatin A
Function: malfunction (inhibition of enzyme activity dramatically improves lipid metabolism and diminishes hepatic inflammation in non-alcoholic steatohepatitis); physiological function (the enzyme is a key player in the development of hepatic inflammation and dyslipidemia)
Localisation: lysosome
Names used: CTSD

Jancekova, B.; Ondrouskova, E.; Knopfova, L.; Smarda, J.; Benes, P. Enzymatically active cathepsin D sensitizes breast carcinoma cells to TRAIL (2016), Tumour Biol., 37, 10685-10696 .
Organisms: Homo sapiens
Substrates and products: Bcl-2 protein + H2O -> ?
Inhibitors (-): pepstatin A
Function: physiological function (the enzyme regulates tumor necrosis factor-related apoptosis-inducing ligand-induced cell death of MDA-MB-231 breast cancer cells)
Localisation: lysosome
Source tissue: breast cancer cell; MDA-MB-231 cell
Subunits: x * 34000, mature enzyme, SDS-PAGE; x * 52000, proenzyme, SDS-PAGE